alpha-keto-acid decarboxylase
KEGG ortholog K21431
Symbol: kdc
EC: 4.1.1.-

## Functional classification
  KEGG Orthology (KO) > Not Included in Pathway or Brite > Unclassified: metabolism > Enzymes with EC numbers

## Genes in model organisms
  Mycobacterium tuberculosis H37Rv: pdc

## Cross-references
  COG: COG3961

## References
  Werther T et al. Amino acids allosterically regulate the thiamine diphosphate-dependent alpha-keto acid decarboxylase from Mycobacterium tuberculosis. J Biol Chem 283:5344-54 (2008) PMID:18086676
